Pathway: L-histidine biosynthesis
Organism: Mycobacterium bovis (strain BCG / Tokyo 172 / ATCC 35737 / TMC 1019)

Class: Amino-acid biosynthesis

Sub-pathway: L-histidine from 5-phospho-alpha-D-ribose 1-diphosphate
Step 1 of 9: ATP phosphoribosyltransferase, gene hisG (JTY_2132), UniProt C1AQ37, EC 2.4.2.17
  1-(5-phospho-beta-D-ribosyl)-ATP + diphosphate = 5-phospho-alpha-D-ribose 1-diphosphate + ATP [RHEA:18473]
  Cofactors: Mg(2+)
  Regulation: Feedback inhibited by histidine.
  Location: Cytoplasm
  Function: Catalyzes the condensation of ATP and 5-phosphoribose 1-diphosphate to form N'-(5'-phosphoribosyl)-ATP (PR-ATP). Has a crucial role in the pathway because the rate of histidine biosynthesis seems to be controlled primarily by regulation of HisG enzymatic activity.
  Evidence for the pathway: by sequence model
Step 2 of 9: Phosphoribosyl-ATP pyrophosphatase, gene hisE (JTY_2133), UniProt C1AQ38, EC 3.6.1.31
  1-(5-phospho-beta-D-ribosyl)-ATP + H2O = 1-(5-phospho-beta-D-ribosyl)-5'-AMP + diphosphate + H(+) [RHEA:22828]
  Location: Cytoplasm
  Evidence for the pathway: by sequence model
Step 3 of 9: Phosphoribosyl-AMP cyclohydrolase, gene hisI (JTY_1619), UniProt C1ANM8, EC 3.5.4.19
  1-(5-phospho-beta-D-ribosyl)-5'-AMP + H2O = 1-(5-phospho-beta-D-ribosyl)-5-[(5-phospho-beta-D-ribosylamino)methylideneamino]imidazole-4-carboxamide [RHEA:20049]
  Cofactors: Mg(2+), Zn(2+)
  Location: Cytoplasm
  Function: Catalyzes the hydrolysis of the adenine ring of phosphoribosyl-AMP.
  Evidence for the pathway: by sequence model
Step 4 of 9: Phosphoribosyl isomerase A, gene priA (JTY_1616), UniProt C1ANM5, EC 5.3.1.16, 5.3.1.24
  1-(5-phospho-beta-D-ribosyl)-5-[(5-phospho-beta-D-ribosylamino)methylideneamino]imidazole-4-carboxamide = 5-[(5-phospho-1-deoxy-D-ribulos-1-ylimino)methylamino]-1-(5-phospho-beta-D-ribosyl)imidazole-4-carboxamide [RHEA:15469]
  N-(5-phospho-beta-D-ribosyl)anthranilate = 1-(2-carboxyphenylamino)-1-deoxy-D-ribulose 5-phosphate [RHEA:21540]
  Location: Cytoplasm
  Function: Involved in both the histidine and tryptophan biosynthetic pathways.
  Evidence for the pathway: by sequence model
Step 5 of 9: Imidazole glycerol phosphate synthase subunit HisF, gene hisF (JTY_1618), UniProt C1ANM7, EC 4.3.2.10
  5-[(5-phospho-1-deoxy-D-ribulos-1-ylimino)methylamino]-1-(5-phospho-beta-D-ribosyl)imidazole-4-carboxamide + L-glutamine = D-erythro-1-(imidazol-4-yl)glycerol 3-phosphate + 5-amino-1-(5-phospho-beta-D-ribosyl)imidazole-4-carboxamide + L-glutamate + H(+) [RHEA:24793]
  Location: Cytoplasm
  Function: IGPS catalyzes the conversion of PRFAR and glutamine to IGP, AICAR and glutamate. The HisF subunit catalyzes the cyclization activity that produces IGP and AICAR from PRFAR using the ammonia provided by the HisH subunit.
  Evidence for the pathway: by sequence model
Step 6 of 9: Imidazoleglycerol-phosphate dehydratase, gene hisB (JTY_1614), UniProt C1ANM3, EC 4.2.1.19
  D-erythro-1-(imidazol-4-yl)glycerol 3-phosphate = 3-(imidazol-4-yl)-2-oxopropyl phosphate + H2O [RHEA:11040]
  Location: Cytoplasm
  Evidence for the pathway: by sequence model
Step 7 of 9: Histidinol-phosphate aminotransferase, gene hisC (JTY_1613), UniProt C1ANM2, EC 2.6.1.9
  L-histidinol phosphate + 2-oxoglutarate = 3-(imidazol-4-yl)-2-oxopropyl phosphate + L-glutamate [RHEA:23744]
  Cofactors: pyridoxal 5'-phosphate
  Evidence for the pathway: by sequence model
